Slc39a10 (MGI:MGI:1914515)
Organism: Mus musculus
Type: Gene Ontology causal activity model

Annotated activities:
- Slc39a10 acts causally upstream of or within intracellular zinc ion homeostasis [mutant phenotype: PMID 25074913]
- Slc39a10 acts causally upstream of or within negative regulation of B cell apoptotic process [mutant phenotype: PMID 25074913]
- Slc39a10 acts causally upstream of or within positive regulation of B cell proliferation [mutant phenotype: PMID 25074919]
- Slc39a10 acts causally upstream of or within positive regulation of B cell receptor signaling pathway [mutant phenotype: PMID 25074919]
- Slc39a10 acts causally upstream of or within zinc ion import across plasma membrane [mutant phenotype: PMID 25074913]
- Slc39a10 has protein tyrosine phosphatase activator activity; input Ptprc [mutant phenotype: PMID 25074919]
- Slc39a10 has zinc ion transmembrane transporter activity; occurs in B cell [mutant phenotype: PMID 25074919]
Other statements:
- Slc39a10 (located in plasma membrane (part of B cell)) [direct assay: PMID 25074919]